MNXR159302: 2-lysophosphatidylcholine O-acyl transferase (18:1(9Z)/22:6(4Z,7Z,10Z,13Z,16Z,19Z))

Reaction: 1-18:1(9Z)-2-lysophosphatidylcholine + (4Z,7Z,10Z,13Z,16Z,19Z)-docosahexaenoyl-CoA = Phosphatidylcholine(18:1(9Z)/22:6(4Z,7Z,10Z,13Z,16Z,19Z)) + CoA
Not balanced or not checked.

The same reaction in each source database:
- BiGG LPCAT_OLE_DHA_sn2_c (2-lysophosphatidylcholine O-acyl transferase (18:1(9Z)/22:6(4Z,7Z,10Z,13Z,16Z,19Z))): Coenzyme A + Phosphatidylcholine(18:1(9Z)/22:6(4Z,7Z,10Z,13Z,16Z,19Z)) = Cervonyl coenzyme A + 1-18:1(9Z)-2-lysophosphatidylcholine
